Regulog: T-box(Pro) - Clostridiaceae
Species: Clostridiaceae
Database: RegPrecise 3
Biological process: Amino acid metabolism
Effector: Pro-tRNA
Regulator family: RF00230
Regulator type: RNA regulatory element
Genomes: Clostridium beijerincki NCIMB 8052 (1 genes); Clostridium perfringens ATCC 13124 (1 genes); Clostridium tetani E88 (1 genes); Clostridium acetobutylicum ATCC 824 (1 genes); Clostridium difficile 630 (2 genes); Clostridium sp. OhILAs (1 genes); Clostridium phytofermentans ISDg (1 genes); Clostridium novyi NT (1 genes); Clostridium scindens ATCC 35704 (1 genes); Clostridium bolteae ATCC BAA-613 (1 genes); Clostridium botulinum A str. ATCC 3502 (1 genes); Clostridium kluyveri DSM 555 (1 genes); Clostridium bartlettii DSM 16795 (1 genes); Clostridium butyricum 5521 (1 genes); Clostridium nexile DSM 1787 (1 genes); Clostridium hiranonis DSM 13275 (2 genes)

Regulated gene orthologs, most conserved first:
- proS2 (Prolyl-tRNA synthetase (EC 6.1.1.15) ## Archaeal type): 10 of 16 genomes (CD0050, Clos_0465, null, NT01CX_0337, CLOSCI_01983, CLOBOL_06453, CBO3344, CKL_0602, CLONEX_03542, CLOHIR_01549)
- proS (Prolyl-tRNA synthetase (EC 6.1.1.15) ## Bacterial type): 8 of 16 genomes (Cbei_0130, CPF_2738, CTC02625, CAC3178, CD0049, CLOBAR_00190, CBY_2151, CLOHIR_01550)
